Transcription factor: Nfkb1 (nuclear factor of kappa light polypeptide gene enhancer in B cells 1, p105)
Species: Mus musculus
Database: TRRUST v2
Content: regulatory links found by sentence-based text mining and checked by hand

Activated targets (82):
- Il1b (interleukin 1 beta): PMID 10437651, 11454276, 14670622, 16399630, 16867259, 24132147, 19915568
- Slc2a1 (solute carrier family 2 (facilitated glucose transporter), member 1): PMID 18249093
- Nfkb1 (nuclear factor of kappa light polypeptide gene enhancer in B cells 1, p105): PMID 1740105
- Wt1 (WT1 transcription factor): PMID 9572484, 11243407
- Pmaip1 (phorbol-12-myristate-13-acetate-induced protein 1): PMID 20195489
- Src (src proto-oncogene, non-receptor tyrosine kinase): PMID 15541355
- Il12a (interleukin 12a): PMID 11602633, 15871905
- Drd2 (dopamine receptor D2): PMID 17869311
- Epas1 (endothelial PAS domain protein 1): PMID 20495570
- Tlr4 (toll-like receptor 4): PMID 11544529, 10102579
- Cfb (complement factor B): PMID 12193734
- Cebpb (CCAAT/enhancer binding protein beta): PMID 9212164
- Mmp14 (matrix metallopeptidase 14 (membrane-inserted)): PMID 21627988
- Stk39 (serine/threonine kinase 39): PMID 18787102, 19343169
- Mapk14 (mitogen-activated protein kinase 14): PMID 19273233
- Tnfaip3 (tumor necrosis factor, alpha-induced protein 3): PMID 11880364, 16936197, 19343319
- Cflar (CASP8 and FADD-like apoptosis regulator): PMID 19343319
- Cd86 (CD86 antigen): PMID 11544320
- Lef1 (lymphoid enhancer binding factor 1): PMID 17445771
- Ikbkb (inhibitor of kappaB kinase beta): PMID 19433583
- Dusp1 (dual specificity phosphatase 1): PMID 18508759
- Bin1 (bridging integrator 1): PMID 10036185
- Banp (BTG3 associated nuclear protein): PMID 18981184
- Cd80 (CD80 antigen): PMID 11359799, 11544320
- Relb (Relb proto-oncogene, NFKB subunit): PMID 17369819, 16357145, 17446175
- Ccl20 (C-C motif chemokine ligand 20): PMID 11581170, 19303953, 22240809
- Adora1 (adenosine A1 receptor): PMID 17350174, 17869311
- Igk (immunoglobulin kappa chain complex): PMID 19710460, 9738466
- Myb (Myb proto-oncogene, transcription factor): PMID 10602492, 9362453
- Birc3 (baculoviral IAP repeat-containing 3): PMID 11517251, 11880364, 19343319, 18056349
- Btk (Bruton agammaglobulinemia tyrosine kinase): PMID 18292289
- Tec (tec protein tyrosine kinase): PMID 19843184
- Wap (whey acidic protein): PMID 14976147
- Kcnip2 (Kv channel-interacting protein 2): PMID 23573265
- Tapbp (TAP binding protein): PMID 12942211
- Trgc1 (T cell receptor gamma, constant 1): PMID 8756615
- Csf1 (colony stimulating factor 1 (macrophage)): PMID 10919279, 18566389
- Tgfb1 (transforming growth factor, beta 1): PMID 19657147
- Csf2 (colony stimulating factor 2 (granulocyte-macrophage)): PMID 11418664
- Dcst2 (DC-STAMP domain containing 2): PMID 20515776
- Ccnd1 (cyclin D1): PMID 10464245, 10409765, 11027278, 16357145, 23037503, 23172667, 23813870
- Nfkbia (nuclear factor of kappa light polypeptide gene enhancer in B cells inhibitor, alpha): PMID 12545162
- Fth1 (ferritin heavy polypeptide 1): PMID 19258503
- Bmp2 (bone morphogenetic protein 2): PMID 16835229
- Lcn2 (lipocalin 2): PMID 16322095
- Cd40 (CD40 antigen): PMID 11544320, 20006573
- Egr2 (early growth response 2): PMID 25553923
- Msx1 (msh homeobox 1): PMID 11518509
- Ccl5 (C-C motif chemokine ligand 5): PMID 16707500, 10926836, 12243350, 18502824
- Gadd45b (growth arrest and DNA-damage-inducible 45 beta): PMID 18576389
- Il4 (interleukin 4): PMID 15938622, 19915002
- Upp1 (uridine phosphorylase 1): PMID 20544543, 16397116
- Il1a (interleukin 1 alpha): PMID 11454276
- Il2ra (interleukin 2 receptor, alpha chain): PMID 2497520, 8029023, 9115639
- Tlr2 (toll-like receptor 2): PMID 11254708, 11739511
- Ankrd2 (ankyrin repeat domain 2): PMID 20442316
- Il1 (interleukin 1 complex): PMID 18166486
- Ccl2 (C-C motif chemokine ligand 2): PMID 10636866, 18291098, 17409491, 17954363, 18795166, 22189654, 23583295, 9042660, 9439980
- Ripk2 (receptor (TNFRSF)-interacting serine-threonine kinase 2): PMID 19693652
- Shh (sonic hedgehog signaling molecule): PMID 18772349
- Bcl2 (B cell leukemia/lymphoma 2): PMID 11567031, 15934930, 21813505
- Cdk4 (cyclin dependent kinase 4): PMID 15699216
- Cxcl1 (C-X-C motif chemokine ligand 1): PMID 11745457, 16000401, 16825293
- Cxcl2 (C-X-C motif chemokine ligand 2): PMID 14597166, 15132979, 15666090, 15845480
- Adipoq (adiponectin, C1Q and collagen domain containing): PMID 19013780
- Rel (Rel proto-oncogene, NFKB subunit): PMID 8241021, 17892401, 9079634
- Myoz2 (myozenin 2): PMID 17341303
- Bcl2l1 (BCL2-like 1): PMID 10987817, 10585435, 18056349, 24675460
- Sod2 (superoxide dismutase 2, mitochondrial): PMID 11880364
- Dcst1 (DC-STAMP domain containing 1): PMID 20515776
- Ccl12 (C-C motif chemokine ligand 12): PMID 17452470, 12218154, 16730843
- Ptpn4 (protein tyrosine phosphatase, non-receptor type 4): PMID 10338504
- Itgam (integrin alpha M): PMID 17722035
- Mmp9 (matrix metallopeptidase 9): PMID 15757961, 20332214, 20515776, 24825862, 8226872, 12387824, 13679081, 16780951, 16816114, 17244487, 17828308, 19631264 and 2 more
- Selp (selectin, platelet): PMID 11457873, 9545354
- Tnfrsf25 (tumor necrosis factor receptor superfamily, member 25): PMID 15242537
- Bcl2a1d (B cell leukemia/lymphoma 2 related protein A1d): PMID 11880364, 12665576, 19343319
- Fos (Fos proto-oncogene, AP-1 transcription factor subunit): PMID 19026727
- Vcam1 (vascular cell adhesion molecule 1): PMID 12604365, 17993261, 18025230, 20966071
- Il2 (interleukin 2): PMID 15632058, 16611855, 15585831, 16168555, 7744006, 8577772, 9547358
- Nfkbiz (nuclear factor of kappa light polypeptide gene enhancer in B cells inhibitor, zeta): PMID 12831461, 15527973, 15522867
- Fas (Fas cell surface death receptor): PMID 12707336, 12813034, 15601669, 19628709, 15619676, 16631160, 16940415

Repressed targets (22):
- Fbp1 (fructose bisphosphatase 1): PMID 19881551
- Ccl22 (C-C motif chemokine ligand 22): PMID 11352815
- Adora2a (adenosine A2a receptor): PMID 17869311
- Atp12a (ATPase, H+/K+ transporting, nongastric, alpha polypeptide): PMID 12372765
- Pck1 (phosphoenolpyruvate carboxykinase 1, cytosolic): PMID 21406501
- Pten (phosphatase and tensin homolog): PMID 14729949
- Col1a1 (collagen, type I, alpha 1): PMID 10541434
- Trp53 (transformation related protein 53): PMID 10348347, 17898080, 15044535
- Nqo1 (NAD(P)H dehydrogenase, quinone 1): PMID 18752316
- Ltc4s (leukotriene C4 synthase): PMID 16980379
- Per2 (period circadian clock 2): PMID 22823397
- Ppara (peroxisome proliferator activated receptor alpha): PMID 10601241, 20054868
- Dmp1 (dentin matrix protein 1): PMID 17546045
- Ppargc1a (peroxisome proliferative activated receptor, gamma, coactivator 1 alpha): PMID 17003343
- Slc2a4 (solute carrier family 2 (facilitated glucose transporter), member 4): PMID 23462193
- Cdh1 (cadherin 1): PMID 20683022
- Sox9 (SRY (sex determining region Y)-box 9): PMID 10652367
- Gclm (glutamate-cysteine ligase, modifier subunit): PMID 20159942
- Per1 (period circadian clock 1): PMID 22823397
- Pdk4 (pyruvate dehydrogenase kinase, isoenzyme 4): PMID 21625432
- Hes1 (hes family bHLH transcription factor 1): PMID 20515776
- Il23a (interleukin 23, alpha subunit p19): PMID 20228197, 17182554, 17982049, 18375954

Targets reported both ways (10):
- Ptgs2 (prostaglandin-endoperoxide synthase 2): PMID 12695520, 14552705, 15548379, 15901350, 15905055, 15938622, 16146692, 17098744, 20108167, 15172177, 15467201, 16395278 and 8 more
- Tnf (tumor necrosis factor): PMID 10437651, 10754326, 11179036, 11243852, 11259437, 11454276, 12168659, 15548379, 15901350, 15938622, 18166486, 18557935 and 18 more
- Il12b (interleukin 12b): PMID 10940886, 15632058, 16893987, 7565674, 17924060, 22427889, 11058167, 12077291, 12517966, 17579043, 9464836
- Hsd11b2 (hydroxysteroid 11-beta dehydrogenase 2): PMID 15659537
- Myc (Myc proto-oncogene, bHLH transcription factor): PMID 12783888, 1515224, 15345217, 8289784, 10931834, 10727020, 12471115
- Slc1a2 (solute carrier family 1 (glial high affinity glutamate transporter), member 2): PMID 21697367, 24277080
- Nos2 (nitric oxide synthase 2, inducible): PMID 10437651, 10586055, 10896853, 11110796, 12006087, 12162464, 12417260, 12672017, 14978160, 15009112, 15327829, 15548379 and 47 more
- Il6 (interleukin 6): PMID 11454276, 15241416, 18166486, 18996370, 24132147, 19703987, 12672795, 18490655
- Ifnb1 (interferon beta 1, fibroblast): PMID 11090154, 22427889
- Xiap (X-linked inhibitor of apoptosis): PMID 16157589, 18761050

Targets, direction not stated (86):
- Adora2b (adenosine A2b receptor): PMID 22767505
- Ager (advanced glycosylation end product-specific receptor): PMID 19129693
- Agt (angiotensinogen): PMID 19193728
- Akt1 (Akt serine/threonine kinase 1): PMID 12052823
- Aldh3a1 (aldehyde dehydrogenase family 3, subfamily A1): PMID 10591537
- Alox5 (arachidonate 5-lipoxygenase): PMID 23720274
- Amh (anti-Mullerian hormone): PMID 12917325
- Apoe (apolipoprotein E): PMID 15181251, 17553793, 18467438
- Aqp5 (aquaporin 5): PMID 20522648
- Birc2 (baculoviral IAP repeat-containing 2): PMID 18056349
- Birc5 (baculoviral IAP repeat-containing 5): PMID 15729715
- Bmpr2 (bone morphogenetic protein receptor type 2): PMID 12759356
- Ccl9 (C-C motif chemokine ligand 9): PMID 18772140
- Ccnd3 (cyclin D3): PMID 8661116
- Cd38 (CD38 antigen): PMID 18384744
- Cd7 (CD7 antigen): PMID 18355446
- Cdkn1a (cyclin dependent kinase inhibitor 1A): PMID 23037503
- Cebpa (CCAAT/enhancer binding protein alpha): PMID 19380823
- Cpap (centrosome assembly and centriole elongation protein): PMID 21255844
- Ctnnb1 (catenin beta 1): PMID 11850814
- Cxadr (coxsackie virus and adenovirus receptor): PMID 24478392
- Cxcl10 (C-X-C motif chemokine ligand 10): PMID 10756005
- Cxcl13 (C-X-C motif chemokine ligand 13): PMID 19807029
- Cxcl15 (C-X-C motif chemokine ligand 15): PMID 12218154, 12600878
- Cyp11a1 (cytochrome P450, family 11, subfamily a, polypeptide 1): PMID 24570488
- Dcstamp (dendrocyte expressed seven transmembrane protein): PMID 17402846
- Defb2 (defensin beta 2): PMID 15494486
- Ebi3 (Epstein-Barr virus induced gene 3): PMID 15728491
- Ebna1bp2 (EBNA1 binding protein 2): PMID 9464836
- Edn1 (endothelin 1): PMID 23018104
- Egfr (epidermal growth factor receptor): PMID 12469217
- Elf3 (E74-like factor 3): PMID 18475289
- Fasl (Fas ligand): PMID 11745351
- Fn1 (fibronectin 1): PMID 22223884
- Foxp3 (forkhead box P3): PMID 19701891
- Glrx (glutaredoxin): PMID 21762778
- Hamp (hepcidin antimicrobial peptide): PMID 25232250
- Hmgcr (3-hydroxy-3-methylglutaryl-Coenzyme A reductase): PMID 19095962
- Hmox1 (heme oxygenase 1): PMID 19752329
- Ifng (interferon gamma): PMID 16481345, 24415943, 8982782
- Igf2bp2 (insulin-like growth factor 2 mRNA binding protein 2): PMID 17426251
- Il10 (interleukin 10): PMID 18077329
- Il15 (interleukin 15): PMID 9601937
- Irf4 (interferon regulatory factor 4): PMID 16272311
- Junb (jun B proto-oncogene, AP-1 transcription factor subunit): PMID 17255940
- Kcnd2 (potassium voltage-gated channel, Shal-related family, member 2): PMID 23573265
- Kdm2a (lysine (K)-specific demethylase 2A): PMID 20080798
- Kdr (kinase insert domain protein receptor): PMID 16872509
- Klf5 (Kruppel-like transcription factor 5): PMID 16102021
- Lif (leukemia inhibitory factor): PMID 15358109
- Mbp (myelin basic protein): PMID 12175864
- Mmp2 (matrix metallopeptidase 2): PMID 19770485
- Mmp3 (matrix metallopeptidase 3): PMID 20360864
- mt-Co2 (cytochrome c oxidase II, mitochondrial): PMID 16055227
- Ngb (neuroglobin): PMID 22239089
- Nos3 (nitric oxide synthase 3, endothelial cell): PMID 10393859
- Nrf1 (nuclear respiratory factor 1): PMID 20587593
- Ntn1 (netrin 1): PMID 18692059
- Nudt1 (nudix hydrolase 1): PMID 11314867
- Phex (phosphate regulating endopeptidase homolog, X-linked): PMID 20817730
- Pirb (paired Ig-like receptor B): PMID 16407283
- Pla2g4a (phospholipase A2, group IVA (cytosolic, calcium-dependent)): PMID 21702012
- Plaur (plasminogen activator, urokinase receptor): PMID 15381392
- Plin2 (perilipin 2): PMID 18854426
- Ppm1d (protein phosphatase 1D magnesium-dependent, delta isoform): PMID 20007970
- Ppp1r13l (protein phosphatase 1, regulatory subunit 13 like): PMID 20600029
- Ppp1r14a (protein phosphatase 1, regulatory inhibitor subunit 14A): PMID 25031021
- Prodh (proline dehydrogenase): PMID 17641041
- Psme2 (proteasome (prosome, macropain) activator subunit 2 (PA28 beta)): PMID 15944286
- Ptges (prostaglandin E synthase): PMID 20546888
- Ptgs1 (prostaglandin-endoperoxide synthase 1): PMID 9561442
- Sele (selectin, endothelial cell): PMID 17371946
- Stat1 (signal transducer and activator of transcription 1): PMID 21217011
- Tert (telomerase reverse transcriptase): PMID 10970902
- Thrb (thyroid hormone receptor beta): PMID 20018842
- Timp3 (tissue inhibitor of metalloproteinase 3): PMID 7642607
- Tnfrsf4 (tumor necrosis factor receptor superfamily, member 4): PMID 17641042
- Tnfsf13b (tumor necrosis factor (ligand) superfamily, member 13b): PMID 17869641
- Tnfsf15 (tumor necrosis factor (ligand) superfamily, member 15): PMID 15702971
- Trem1 (triggering receptor expressed on myeloid cells 1): PMID 21683719
- Trim63 (tripartite motif-containing 63): PMID 23251550
- Twist1 (twist basic helix-loop-helix transcription factor 1): PMID 25368381
- Ube2h (ubiquitin-conjugating enzyme E2H): PMID 12773487
- Vegfa (vascular endothelial growth factor A): PMID 16512910
- Vegfc (vascular endothelial growth factor C): PMID 17997858
- Yy1 (YY1 transcription factor): PMID 17438126
